enviPath rule secondary Aliphatic > secondary Alcohol: [H][#6;A;!$(CCNC(=O)C(O)C(C)(C)COP(O)(=O)OP(O)(=O)OCC1OC(C(O)C1OP(O)(O)=O)n1cnc2c(N)ncnc12)!$(CCC(=O)NC(CS)C(=O)NCC([O-])=O)!$(CC(=O)NC(CS)C(=O)NCC([O-])=O)!$(C(C!@-,!@=[#7,#8])([H])([H])[C]):3]([H:2])([#6;X3:5])[#6:6]>>[H:2][C:3]([#6;X3:5])([#6:6])[#8]

[H][#6;A;!$(CCNC(=O)C(O)C(C)(C)COP(O)(=O)OP(O)(=O)OCC1OC(C(O)C1OP(O)(O)=O)n1cnc2c(N)ncnc12)!$(CCC(=O)NC(CS)C(=O)NCC([O-])=O)!$(CC(=O)NC(CS)C(=O)NCC([O-])=O)!$(C(C!@-,!@=[#7,#8])([H])([H])[C]):3]([H:2])([#6;X3:5])[#6:6]
[$([O-]C(=O)C1Cc2ccccc2C1=O),$([O-]C(=O)C1C(=O)Cc2ccccc12)]
[H:2][C:3]([#6;X3:5])([#6:6])[#8]